# Dihydroxyacetone (USP)
KEGG drug D07841
Also called: Chromelin (TN)

## Properties
- Formula: C3H6O3
- Exact mass: 90.0317
- Mol weight: 90.08

## Efficacy
- Antivitiligo

## Comment
- Same as: C00184

## Cross-references
- CAS: 96-26-4
- PubChem: 96024538
- ChEBI: 16016
- PDB-CCD: 2HA[PDBj]
- LigandBox: D07841
- J-GLOBAL: J4.719H
